# ASL deficiency
KEGG variant 435v1, Homo sapiens
Type: Loss of function
Gene: ASL  argininosuccinate lyase

## Variations
  mutations; OmimVar: 608310

## Networks
  Urea cycle (nt06010)

## Diseases
  Argininosuccinic aciduria (H01028)

## References
  Walker DC et al. Molecular analysis of human argininosuccinate lyase: mutant characterization and alternative splicing of the coding region. Proc Natl Acad Sci U S A 87:9625-9 (1990) PMID:2263616
